Target: PNPLA6
Organism: Homo sapiens
Identifier: Q8IY17
Protein name: Patatin-like phospholipase domain-containing protein 6

Regulation collected from pathway and interaction resources:
- Signalling regulators without a cited paper, each inhibits PNPLA6: ACHE [Wang]
- CREB1 (Cyclic AMP-responsive element-binding protein 1) induces transcription of PNPLA6 [Pavlidis2021; PMID 23517531]
- FOXP3 (Forkhead box protein P3) regulates transcription of PNPLA6 [HTRIdb; PMID 20554955]

Intercellular roles and location: intracellular, transmembrane